DYRK3 (dual specificity tyrosine phosphorylation regulated kinase 3)
Homo sapiens, iPTMnet

Substrates (phosphorylation sites) (2):
- AKT1S1 (AKT1 substrate 1): T246 (neXtProt); T246 (UniProt); PMID 23415227, 12524439
- SIRT1 (sirtuin 1): T530 (UniProt); PMID 19107194
